Plasma lipoprotein remodeling

Organism: Homo sapiens
Source: Reactome R-HSA-8963899; GO: plasma lipoprotein particle remodeling (GO:0034369)

Parent pathway: Lipoprotein metabolism
Child pathways:
- Assembly of active LPL and LIPC lipase complexes
- LDL remodeling
- HDL remodeling
- Chylomicron remodeling

As chylomicrons circulate in the body, they acquire molecules of apolipoproteins C and E, and through interaction with endothelial lipases can lose a large fraction of their triacylglycerol. These changes convert them to chylomicron remnants which bind to LDL receptors, primarily on the surfaces of liver cells, clearing them from the circulation. This whole sequence of events is rapid: the normal lifespan of a chylomicron is 30 - 60 minutes (Redgrave 2004).
As they circulate, VLDL are acted on by lipoprotein lipases on the endothelial surfaces of blood vessels, liberating fatty acids and glycerol to be taken up by tissues and converting the VLDL first to intermediate density lipoproteins (IDL) and then to low density lipoproteins (LDL) (Gibbons et al. 2004).
HDL remodeling includes the conversion of HDL-associated cholesterol to cholesterol esters (remodeling of spherical HDL), the transfer of HDL lipids to target cells with the regeneration of pre-beta HDL (lipid-poor apoA-I), and the conversion of pre-beta HDL to discoidal HDL (Rye et al. 1999).
PMID: 14748717, 14748713, 10488948

Members (sub-pathways included) (34): ABCG1, ALB, ANGPTL3, ANGPTL4, ANGPTL8, APOA1, APOA2, APOA4, APOA5, APOB, APOC2, APOC3, APOE, APOF, CETP, CIDEC, CREB3L3, FGF21, FURIN, GPIHBP1, LCAT, LIPC, LIPG, LMF1, LMF2, LPA, LPL, MBTPS1, MBTPS2, MTTP, P4HB, PCSK5, PCSK6, PLTP